# dpn (deadpan)

Organism: Drosophila melanogaster
Source: DroID transcription factor to gene interactions

Targets from REDfly-18-JAN-11 (1):
- Sxl (Sex lethal)
